# Sdha (succinate dehydrogenase complex, subunit A, flavoprotein (Fp))

Organism: Mus musculus
Source: PhosphoSitePlus regulatory sites

Modified sites with a known effect (2):
- Y215 phosphorylation: SLRYDTSyFVEYFAL | domain FAD_binding_2 | function: activity, induced; molecular association, regulation | process: cell growth, induced | note: B cell activation | PMID 27883180
- Y604 phosphorylation: YKVRVDEyDYSKPIQ | domain Succ_DH_flav_C | function: activity, induced | note: induce complex II activation | PMID 24856931

Protein type: Carbohydrate Metabolism - citrate (TCA) cycle; EC 1.3.5.1; Energy Metabolism - oxidative phosphorylation; Mitochondrial; Oxidoreductase; Tumor suppressor
UniProt: Q8K2B3
